SynGO synapse annotation of KCNQ5
Organism: Macaca mulatta
Type: Gene Ontology causal activity model
Rationale: Figure 6A-C: KCNQ5 immunogold labeling in the primate dorsolateral prefrontal cortex showed localization at dendritic spines and dendrites. The omission of the primary antibody or substitution with non-immune serum abolished all reactivity. Based on the known transmembrane topology of this protein, "integral component of ... membrane" term was selected.. Experimental description: Brain tissue from four adult Rhesus macaques (10-22 y.o., female) KCNQ5 antibodies: Abcam Cat # ab66740; RRID:AB_1139413; Cat# ab57634; RRID:AB_944919 (not specified which one was used for the immuno-EM experiments)

Annotated activities:
1. activity of KCNQ5 [PMID 32197063]
   occurs in: postsynaptic membrane (part of glutamatergic synapse (part of cerebral cortex)) [PMID 32197063]

Gene products: KCNQ5